The Prokaryotic Riboflavin Transporter (P-RFT) Family (TC 2.A.87)

Transporter Classification Database family. Class 2: Electrochemical Potential-driven Transporters; subclass 2.A: Porters (uniporters, symporters, antiporters). Superfamily: ABC1, ABC2, ABC3 Superfamilies. 16 transport systems.

2.A.87.1.1  The riboflavin uptake transporter, RibU (may also transport roseoflavin and flavin mononucleotide (FMN)) (Burgess et al., 2006). Substrates noted above bind RibU with nM (Vitamin B2 with 0.6 nM) affinity with 1:1 stoichiometry; FAD does not bind (Duurkens et al., 2007).Bacteria and ArchaeaRibU of Lactococcus lactis (AAY43361)
Substrates: riboflavin
Protein: ribU (Q1RN04) - Riboflavin transporter RibU - Lactococcus lactis subsp. cremoris (strain MG1363) - 6 TMS - Plastid / Multi-pass membrane protein
PMIDs: 16585736

2.A.87.1.2  Riboflavin transporter RibU (Riboflavin ECF transporter S component RibU or YpaA). Regulated by FMN riboswitch (Rodionov et al. 2009). RibU-mediated riboflavin uptake was sensitive to protonophores and reduced in the absence of glucose, demonstrating that the protein requires metabolic energy for substrate translocation (Vogl et al. 2007).
Example: RibU of Bacillus subtilis (P50726) [Firmicutes]
Substrates: riboflavin
Protein: fmnP (P50726) - Riboflavin transporter FmnP - Bacillus subtilis (strain 168) - 5 TMS - Cell membrane / Multi-pass membrane protein
PMIDs: 8760912, 9384377

2.A.87.1.3  Riboflavin ECF Transporter, RibU. The substrate-binding component (S) has been solved by x-ray crystallography (Zhang et al., 2010).
Example: RibU of Staphylococcus aureus (D3EWM9) [Bacteria]
Substrates: riboflavin
Protein: D3EWM9 - Substrate-specific component RibU of riboflavin ECF transporter - Staphylococcus aureus (strain 04-02981) - 5 TMS - Cell membrane / Multi-pass membrane protein
Structures: 3p5n
Pfam: PF07155

2.A.87.1.4  The riboflavin transporter of 203 aas and 5 TMSs, RibU or EcfS. Mediates riboflavin and maybe also FMN, FAD and roseoflavin uptake (and efflux) (Light et al. 2018). Interacts with the energy-coupling factor (ECF) module, EcfAA'T, which energizes transport of a number of different substrates, each with its own EcfS subunit. Does not use an extracytoplasmic receptor (Karpowich et al. 2015). It provides extracellur FAD for an extracellular electron transfer process in firmicutes (Light et al. 2018).
Example: Riboflavin transporter of Listeria monocytogenes [Firmicutes]
Substrates: riboflavin
Protein: ribU (Q8Y5W0) - Riboflavin transporter RibU - Listeria monocytogenes serovar 1/2a (strain ATCC BAA-679 / EGD-e) - 5 TMS - Cell membrane

2.A.87.2.1  Pantothenate transporter PanT (Pantothenic acid ECF transporter S component PanT). A similar pantothenate transporter, also called PanT, has been characterized in Lactobacillus brevis (Zhang et al. 2014).
Example: PanT of Leuconostoc mesenteroides (Q03YI6) [Bacteria]
Substrates: pantothenate
Protein: panT (Q03YI6) - Pantothenate transporter PanT - Leuconostoc mesenteroides subsp. mesenteroides (strain ATCC 8293 / DSM 20343 / BCRC 11652 / CCM 1803 / JCM 6124 / NCDO 523 / NBRC 100496 / NCIMB 8023 / NCTC 12954 / NRRL B-1118 / 37Y) - 6 TMS - Cell membrane / Multi-pass membrane protein
PMIDs: 17030793, 18931129, 19717603
Pfam: PF12822

2.A.87.2.3  Putative Thiamine Transporter, ThiA (Duf165; YuaJ) (187 aas; 6 TMSs)
Example: ThiA of Streptococcus mitis (F9LXW4) [Bacteria]
Substrates: thiamine(1+)
Protein: F9LXW4 - Thiamine transporter, ThiA/YuaJ family - Streptococcus mitis bv. 2 str. SK95 - 5 TMS
Pfam: PF12822

2.A.87.3.1  Uncharacterized protein of 172 aas and 5 TMSs
Example: UP of Clostridium kluyveri [Firmicutes]
Protein: A5N7N1 - Heptaprenyl diphosphate synthase-related protein - Clostridium kluyveri (strain ATCC 8527 / DSM 555 / NCIMB 10680) - 5 TMS

2.A.87.3.2  Putative heptaprenyl diphosphate synthase component I of 173 aas and 5 TMSs.
Example: P-RFT family member of Clostridium leptum [Firmicutes]
Substrates: all-trans-heptaprenyl diphosphate
Protein: A7VSQ7 - Heptaprenyl diphosphate synthase component I - Clostridium leptum DSM 753 - 5 TMS

2.A.87.3.3  Uncharacterized protein of 169 aas and 5 TMSs.
Example: UP of Acholeplasma laidlawii [Tenericutes]
Protein: ACL_RS00285 (A9NEB8) - Conserved integral membrane protein - Acholeplasma laidlawii (strain PG-8A) - 5 TMS

2.A.87.4.1  Riboflavin uptake transporter of 228 aas and 5 TMSs (Gutiérrez-Preciado et al. 2015).
Example: RibV of Mesoplasma florum
Substrates: riboflavin
Protein: ribV (Q6F0N9) - Putative riboflavin transporter RibV - Mesoplasma florum (strain ATCC 33453 / NBRC 100688 / NCTC 11704 / L1) (Acholeplasma florum) - 5 TMS

2.A.87.4.2  Putative riboflavin transporter of 227 aas and 5 TMSs (Gutiérrez-Preciado et al. 2015).
Example: RibV of Mycoplasma capricolum
Substrates: riboflavin
Protein: Q2SR56 - Membrane protein, putative - Mycoplasma capricolum subsp. capricolum ATCC 27343 - 5 TMS

2.A.87.4.3  Uncharacterized protein, probably a riboflavin transporter of 234 aas and 5 TMSs.
Example: UP of Spiroplasma citri
Substrates: riboflavin
Protein: Q14P12 - Conserved hypothetical transmembrane protein - Spiroplasma citri - 5 TMS

2.A.87.5.1  Uncharacterized protein of 221 aas and 5 TMSs.
Example: UP of Candidatus Prometheoarchaeum syntrophicum
Protein: WP_147663164 - WP_147663164.1 hypothetical protein - Candidatus Prometheoarchaeum syntrophicum - 5 TMS

2.A.87.5.2  Uncharacterized protein of 238 aas and 5 TMSs in a 3 + 2 TMS arrangement.
Example: UP of Candidatus Heimdallarchaeota archaeon (marine sediment metagenome)
Protein: TET29359 - TET29359.1 ECF transporter S component - Candidatus Heimdallarchaeota archaeon - 5 TMS

2.A.87.5.3  Uncharaterized protein of 177 aas and 5 TMSs
Example: UP of Candidatus Diapherotrites archaeon (marine metagenome)
Protein: MAG22169.1 - Length:

2.A.87.5.4  Uncharacterized protein of 236 aas and 6 TMSs.
Example: UP of Pyrococcus furiosus
Protein: AFN04413 - AFN04413.1 hypothetical protein PFC_07385 - Pyrococcus furiosus COM1 - 6 TMS